Ortholog: zinc finger CCCH domain-containing protein 7
KEGG ortholog K24945
Symbol: ZC3H7

[Functional classification]
- KEGG Orthology (KO) > Brite Hierarchies > Protein families: signaling and cellular processes > Domain-containing proteins not elsewhere classified
- Domain-containing proteins not elsewhere classified > Zinc finger domain-containing proteins > Other zinc finger domain-containing proteins

[Genes in model organisms]
- Homo sapiens (human): ZC3H7B, ZC3H7A
- Mus musculus (house mouse): Zc3h7a, Zc3h7b
- Rattus norvegicus (rat): Zc3h7b, Zc3h7a
- Danio rerio (zebrafish): zc3h7ba, zc3h7a, zc3h7bb

[References]
- Vitour D et al. RoXaN, a novel cellular protein containing TPR, LD, and zinc finger motifs, forms a ternary complex with eukaryotic initiation factor 4G and rotavirus NSP3. J Virol 78:3851-62 (2004) PMID:15047801
